Pathway: phosphatidylglycerol biosynthesis
Organism: Cricetulus griseus (Chinese hamster) (Cricetulus barabensis griseus)

Class: Phospholipid metabolism

Sub-pathway: phosphatidylglycerol from CDP-diacylglycerol
Step 1 of 2: CDP-diacylglycerol--glycerol-3-phosphate 3-phosphatidyltransferase, mitochondrial, gene PGS1, UniProt Q9Z2Z7, EC 2.7.8.5
  a CDP-1,2-diacyl-sn-glycerol + sn-glycerol 3-phosphate = a 1,2-diacyl-sn-glycero-3-phospho-(1'-sn-glycero-3'-phosphate) + CMP + H(+) [RHEA:12593] PMID:11171073, PMID:9880566
  Regulation: Activated by calcium and magnesium and inhibited by other bivalent cations.
  Location: Mitochondrion
